MNXR101810: Beta-N-acetylhexosaminidase, lysosomal

Reaction: N-acetyl-D-glucosamine + Keratan sulfate I, degradation product 11 = Keratan sulfate I, degradation product 10 + H2O
Not balanced or not checked.
Compounds:
- N-acetyl-D-glucosamine (MNXM1105935; chebi:506227), C8H15NO6, charge 0, SMILES CC(=O)N[C@H]1C(O)O[C@H](CO)[C@@H](O)[C@@H]1O
- Keratan sulfate I, degradation product 11 (MNXM8785; biggM:ksi_deg11)
- Keratan sulfate I, degradation product 10 (MNXM11981; biggM:ksi_deg10)
- H2O (WATER; mnx:WATER), H2O, charge 0, SMILES [H]O[H]

The same reaction in each source database:
- BiGG NACHEX11ly (Beta-N-acetylhexosaminidase, lysosomal): N-Acetyl-D-glucosamine + Keratan sulfate I, degradation product 11 = H2O H2O + Keratan sulfate I, degradation product 10
